Pathway: glycolysis
Organism: Rhizobium etli (strain ATCC 51251 / DSM 11541 / JCM 21823 / NBRC 15573 / CFN 42)

Class: Carbohydrate degradation

Sub-pathway: D-glyceraldehyde 3-phosphate and glycerone phosphate from D-glucose
Step 2 of 4: Glucose-6-phosphate isomerase, gene pgi (RHE_CH00477), UniProt Q2KCY8, EC 5.3.1.9
  alpha-D-glucose 6-phosphate = beta-D-fructose 6-phosphate [RHEA:11816]
  Location: Cytoplasm
  Function: Catalyzes the reversible isomerization of glucose-6-phosphate to fructose-6-phosphate.
  Evidence for the pathway: by sequence model

Sub-pathway: D-glyceraldehyde 3-phosphate from glycerone phosphate
Step 1 of 1: Triosephosphate isomerase, gene tpiA (RHE_CH02186), UniProt Q2K869, EC 5.3.1.1
  D-glyceraldehyde 3-phosphate = dihydroxyacetone phosphate [RHEA:18585]
  Location: Cytoplasm
  Function: Involved in the gluconeogenesis. Catalyzes stereospecifically the conversion of dihydroxyacetone phosphate (DHAP) to D-glyceraldehyde-3-phosphate (G3P).
  Evidence for the pathway: by sequence model
Step 1 of 1: Triosephosphate isomerase, gene tpiA, UniProt P96985, EC 5.3.1.1
  D-glyceraldehyde 3-phosphate = dihydroxyacetone phosphate [RHEA:18585]
  Location: Cytoplasm
  Function: Involved in the gluconeogenesis. Catalyzes stereospecifically the conversion of dihydroxyacetone phosphate (DHAP) to D-glyceraldehyde-3-phosphate (G3P).
  Evidence for the pathway: by sequence model

Sub-pathway: pyruvate from D-glyceraldehyde 3-phosphate
Step 3 of 5: 2,3-bisphosphoglycerate-dependent phosphoglycerate mutase, gene gpmA (RHE_PD00127), UniProt Q8KL44, EC 5.4.2.11
  (2R)-2-phosphoglycerate = (2R)-3-phosphoglycerate [RHEA:15901]
  Evidence for the pathway: by sequence model
Step 4 of 5: Enolase, gene eno (RHE_CH01931), UniProt Q2K8W9, EC 4.2.1.11
  (2R)-2-phosphoglycerate = phosphoenolpyruvate + H2O [RHEA:10164]
  Cofactors: Mg(2+)
  Location: Cytoplasm. Secreted. Cell surface
  Evidence for the pathway: by sequence model
